Pathway figure: The microRNA biogenesis pathway
Paper: Dysregulation of microRNAs in breast cancer and their potential role as prognostic and predictive biomarkers in patient management. Eleni van Schooneveld, et al. Breast Cancer Res. 2015;17:21. PMC4332424, F2
Possible Homo sapiens genes, matched automatically to the figure's text: DROSHA, DICER1, SCPEP1, RAN

Caption: The microRNA biogenesis pathway. The canonical biogenesis pathway starts in the nucleus by cleavage of the pri-miRNA transcript by the Drosha-DGCR8 microprocessor complex []. After nuclear processing, the resulting precursor hairpin (pre-miRNA) is transported into the cytoplasm by Exportin-5 in complex with Ran-GTP []. In the cytoplasm, cleavage into an approximately 22-nucleotide duplex is achieved by the RNase III Dicer [] and its interactors TRBP and PACT [,]. To form the active RNA-induced silencing complex (RISC) that performs gene silencing, the functional guide strand has to be separated from the passenger strand, which is degraded subsequently []. miRNA, microRNA.
